Reaction: Phospho heptosyl heptosyl kdo2 lipidA with laurate (MNXM1093974) + ADP-L-glycero-beta-D-manno-heptose (MNXM1108522) = Heptosyl phospho heptosyl heptosyl kdo2 lipidA with laurate (MNXM149060) + ADP (MNXM40333)
Not balanced or not checked.
Compounds:
- Phospho heptosyl heptosyl kdo2 lipidA with laurate (MNXM1093974; biggM:phhlipaB)
- ADP-L-glycero-beta-D-manno-heptose (MNXM1108522; chebi:61506), C17H25N5O16P2, charge -2, SMILES NC1=C2N=CN([C@@H]3O[C@H](COP(=O)([O-])OP(=O)([O-])O[C@@H]4O[C@H]([C@@H](O)CO)[C@@H](O)[C@H](O)[C@@H]4O)[C@@H](O)[C@H]3O)C2=NC=N1
- Heptosyl phospho heptosyl heptosyl kdo2 lipidA with laurate (MNXM149060; biggM:hphhlipaB)
- ADP (MNXM40333; chebi:456216), C10H12N5O10P2, charge -3, SMILES NC1=NC=NC2=C1N=CN2[C@@H]1O[C@H](COP(=O)([O-])OP(=O)([O-])[O-])[C@@H](O)[C@H]1O

The same reaction in each source database:
- BiGG: ADP C10H12N5O10P2 + H+ + Heptosyl phospho heptosyl heptosyl kdo2 lipidA with laurate C122H195N2O54P3 = ADP-L-glycero-D-manno-heptose + Phospho heptosyl heptosyl kdo2 lipidA with laurate C129H207N2O60P3

Names: heptosyltransferase III LPS core synthesis

Source identifiers: BiGG HEPTB3
MetaNetX MNXR158147
